MNXR106024: Major Facilitator(MFS)

Reaction: propanoate [side 1] + butanoate [side 2] = propanoate [side 2] + butanoate [side 1]
Mass and charge balanced. Transport between compartments.
Compounds:
- propanoate (MNXM1094052; chebi:17272), C3H5O2, charge -1, SMILES CCC(=O)[O-]
- butanoate (MNXM458; chebi:17968), C4H7O2, charge -1, SMILES CCCC(=O)[O-]
EC numbers: 2.A.1.13.1

The same reaction in each source database:
- BiGG r2122 (Major Facilitator(MFS)): Propionate (n-C3:0) [cytosol] + Butyrate (n-C4:0) [extracellular] = Butyrate (n-C4:0) [cytosol] + Propionate (n-C3:0) [extracellular]
- VMH r2122: Butyrate [cytosol] + Propionate [extracellular] => Propionate [cytosol] + Butyrate [extracellular]
